Cldnd1 (MGI:MGI:2447860)
Organism: Mus musculus
Type: Gene Ontology causal activity model

Annotated activities:
- Cldnd1 has no recorded molecular function [no data found: GO_REF:0000015]
- Cldnd1 has no recorded biological process [no data found: GO_REF:0000015]
Other statements:
- Cldnd1 (located in apical plasma membrane) [direct assay: PMID 21276448]